# SRSF8
Organism: Homo sapiens
Identifier: Q9BRL6
Protein name: Serine/arginine-rich splicing factor 8

Regulation collected from pathway and interaction resources:
Transcription factors without a cited paper, each regulates transcription of SRSF8: E2F4 [PAZAR, RegNetwork, TRED, DoRothEA confidence A]
Binding partners, no direction known: CLK3 [HINT, HuRI; PMID 33961781, 34133714]; SREK1 [HINT, HPRD, Lit-BM-17; PMID 14559993, 33961781, 26186194]; SRPK2 [HINT, HuRI, InnateDB, IntAct; PMID 23602568, 33961781, 34133714]

Intercellular roles and location: intracellular